Environmental Pollutants
Fundulus heteroclitus, Comparative Toxicogenomics Database, MeSH D004785

Interactions in context:
- CYP1A gene SNP affects the susceptibility to Environmental Pollutants (PMID 21220761)
